Transferred to 1.17.1.10
EC 1.2.1.43
Class: Oxidoreductases > Acting on the aldehyde or oxo group of donors > With NAD+ or NADP+ as acceptor

Comment:
* Transferred entry: formate dehydrogenase (NADP+). Now EC 1.17.1.10, formate dehydrogenase (NADP+)

History:
* EC 1.2.1.43 created 1978, deleted 2017
